Valine, leucine and isoleucine biosynthesis in Cereibacter sphaeroides
Subsystem of Imam2011_RhodobacterSphaeroides_MetabolicNetwork (BioModels MODEL1106220000), a genome-scale metabolic model of Cereibacter sphaeroides. It holds 22 reactions and 14 genes.

1. hydroxymethylglutaryl-CoA lyase (RXN0868)
   (S)-3-Hydroxy-3-methylglutaryl-CoA ⇌ Acetyl-CoA + Acetoacetate + H  (cytosol)
   Genes: RSP_2510

2. isopropylmalate isomerase (RXN1029)
   (2S)-2-Isopropylmalate ⇌ 2-Isopropylmaleate + H2O  (cytosol)
   Genes: RSP_0863 and RSP_0862

3. isopropylmalate isomerase (RXN1030)
   (2R,3S)-3-Isopropylmalate ⇌ 2-Isopropylmaleate + H2O  (cytosol)
   Genes: RSP_0863 and RSP_0862

4. isopropylmalate isomerase (RXN1031)
   (R)-2-Methylmalate ⇌ 2-Methylmaleate + H2O  (cytosol)
   Genes: RSP_0863 and RSP_0862

5. isopropylmalate isomerase (RXN1032)
   D-erythro-3-Methylmalate ⇌ 2-Methylmaleate + H2O  (cytosol)
   Genes: RSP_0863 and RSP_0862

6. acetolactate synthase (RXN1033)
   2-Acetolactate + CO2 ⇌ 2 Pyruvate + H  (cytosol)
   Genes: RSP_2637 or RSP_3284 or RSP_3155

7. acetolactate synthase (RXN1034)
   (S)-2-Acetolactate + CO2 ⇌ 2 Pyruvate + H  (cytosol)
   Genes: RSP_2637 or RSP_3284 or RSP_3155

8. acetolactate synthase (RXN1035)
   Pyruvate + 2-Oxobutanoate + H → (S)-2-Aceto-2-hydroxybutanoate + CO2  (cytosol)
   Genes: RSP_2637 or RSP_3284 or RSP_3155

9. ketol-acid reductoisomerase (RXN1038)
   (S)-2-Aceto-2-hydroxybutanoate ⇌ (R)-3-Hydroxy-3-methyl-2-oxopentanoate  (cytosol)
   Genes: RSP_1865

10. ketol-acid reductoisomerase (RXN1039)
   (R)-2,3-Dihydroxy-3-methylpentanoate + NADP ⇌ (R)-3-Hydroxy-3-methyl-2-oxopentanoate + NADPH + H  (cytosol)
   Genes: RSP_1865

11. ketol-acid reductoisomerase (RXN1036)
   2-Acetolactate + NADPH + H ⇌ 2,3-Dihydroxy-3-methylbutanoate + NADP  (cytosol)
   Genes: RSP_1865

12. dihydroxy-acid dehydratase (RXN1040)
   2,3-Dihydroxy-3-methylbutanoate → 3-Methyl-2-oxobutanoicacid + H2O  (cytosol)
   Genes: RSP_3074 or RSP_0176

13. branched-chain amino acid aminotransferase (RXN1043)
   L-Valine + 2-Oxoglutarate ⇌ 3-Methyl-2-oxobutanoicacid + L-Glutamate  (cytosol)
   Genes: RSP_1140 or RSP_2216 or RSP_1215

14. branched-chain amino acid aminotransferase (RXN1041)
   L-Isoleucine + 2-Oxoglutarate ⇌ (S)-3-Methyl-2-oxopentanoicacid + L-Glutamate  (cytosol)
   Genes: RSP_1140 or RSP_2216 or RSP_1215

15. branched-chain amino acid aminotransferase (RXN1042)
   L-Leucine + 2-Oxoglutarate ⇌ 4-Methyl-2-oxopentanoate + L-Glutamate  (cytosol)
   Genes: RSP_1140 or RSP_2216 or RSP_1215

16. dihydroxy-acid dehydratase (RXN1047)
   (R)-2,3-Dihydroxy-3-methylpentanoate ⇌ (S)-3-Methyl-2-oxopentanoicacid + H2O  (cytosol)
   Genes: RSP_3074 or RSP_0176

17. dihydroxy-acid dehydratase (RXN1046)
   (R)-2,3-Dihydroxy-3-methylbutanoate ⇌ 3-Methyl-2-oxobutanoicacid + H2O  (cytosol)
   Genes: RSP_3074 or RSP_0176

18. ketol-acid reductoisomerase (RXN1037)
   (R)-2,3-Dihydroxy-3-methylbutanoate + NADP ⇌ (S)-2-Acetolactate + NADPH + H  (cytosol)
   Genes: RSP_1865

19. 3-isopropylmalate dehydrogenase (RXN1044)
   2-Oxobutanoate + CO2 + NADH ⇌ D-erythro-3-Methylmalate + NAD  (cytosol)
   Genes: RSP_0859

20. 3-isopropylmalate dehydrogenase (RXN1045)
   (2S)-2-Isopropyl-3-oxosuccinate + NADH + H ⇌ (2R,3S)-3-Isopropylmalate + NAD  (cytosol)
   Genes: RSP_0859

21. dihydroxy-acid dehydratase (RXN1094)
   6-Phospho-D-gluconate → 2-Dehydro-3-deoxy-6-phospho-D-gluconate + H2O  (cytosol)
   Genes: RSP_3074

22. RXN1404
   (S)-3-Hydroxyisobutyryl-CoA + H2O → CoA + (S)-3-Hydroxyisobutyrate + 2 H  (cytosol)
   Genes: RSP_0155

Genes: RSP_2510, RSP_0863, RSP_0862, RSP_2637, RSP_3284, RSP_3155, RSP_1865, RSP_3074, RSP_0176, RSP_1140, RSP_2216, RSP_1215, RSP_0859, RSP_0155